S-adenosyl-L-methionine biosynthesis in Rickettsia prowazekii (strain Madrid E)

Class: Amino-acid biosynthesis

Sub-pathway: S-adenosyl-L-methionine from L-methionine
Step 1 of 1: S-adenosylmethionine synthase, gene metK (RP777), UniProt P56878, EC 2.5.1.6
  L-methionine + ATP + H2O = S-adenosyl-L-methionine + phosphate + diphosphate [RHEA:21080]
  Cofactors: Mg(2+), K(+)
  Location: Cytoplasm
  Evidence for the pathway: by sequence model
